Metabolic pathway based on phenolic profiling
Different Routes for Conifer- and Sinapaldehyde and Higher Saccharification upon Deficiency in the Dehydrogenase CAD1. Rebecca Van Acker, et al. Plant Physiol. 2017 Nov;175(3):1018-1039. PMC5664467, F4

Metabolic pathway based on phenolic profiling. The main pathway involved in monolignol biosynthesis is shown with a gray background. The relative increase and decrease in metabolite abundances in the three hpCAD poplar lines compared with the wild type are mapped on the pathway. Red round-cornered boxes represent significant increases and blue round-cornered boxes represent significant decreases in abundance. Dashed arrows indicate one or more proposed conversions. PAL, Phe ammonia lyase; C4H, cinnamate 4-hydroxylase; 4CL, 4-coumaric acid:CoA ligase; HCT, hydroxycinnamoyl-CoA shikimate hydroxycinnamoyl transferase; C3H, coumarate 3-hydroxylase; CSE, caffeoyl shikimate esterase; CCoAOMT, caffeoyl-CoA O-methyltransferase; CCR, cinnamoyl-CoA reductase; F5H, ferulate 5-hydroxylase; COMT, caffeate O-methyltransferase; CAD, cinnamyl alcohol dehydrogenase; HCALDH, hydroxycinnamaldehyde dehydrogenase; DBR, double-bond reductase. The activities of PAL, C4H, 4CL, HCT, CCoAOMT, CCR, F5H, COMT, and CAD poplar enzymes have been described by ; conversions with Kcat/KM > 0.1 were considered as proven and represented with solid arrows, whereas conversions with Kcat/KM < 0.1 were considered as proposed and thus represented with dashed arrows. The β-oxidative side chain shortening of cinnamoyl-CoAs is a potential pathway toward the different benzoic acids (). DBR has been found to reduce the C7-C8 double bond of p-coumaraldehyde and coniferaldehyde in Arabidopsis (), but it also might reduce the corresponding hydroxycinnamoyl-CoAs (). The functions of a heterotrimeric C4H/C3H protein complex in the hydroxylation of p-coumaryl shikimate toward caffeoyl shikimate and a similar heterodimeric C4H/C3H protein complex that is able to convert p-coumaric acid directly into caffeic acid in poplar have been described by . The role of HCALDH in catalyzing the oxidation of coniferaldehyde and sinapaldehyde to their corresponding carboxylic acids has been shown in Arabidopsis (). The role of CSE in catalyzing the hydrolysis of caffeoyl shikimate to caffeic acid has been shown in Arabidopsis and Medicago truncatula, and evidence exists for a similar role of CSE in poplar (; ). The biosynthesis of hydroxycinnamate shikimate and quinate esters has been established in Nicotiana tabacum and Nicotiana benthamiana starting from their respective CoA thioesters via an HCT (). Glycosylation by UDP-glycosyltransferases of hydroxycinnamic acids has been described previously ().
